# BAZ2A-DNMT1-DNMT3B-HDAC1-SMARCA5 complex

Organism: Homo sapiens
Source: CORUM
Cell line: HEK293T cells
Purification: coimmunoprecipitation; far western blotting; pull down
Reference: PMID 16085498

The PHD finger/bromodomain of TIP5 interacts with HDAC1, DNMT1, DNMT3b, and SNF2h and triggers histone deacetylation and rDNA methylation (PMID: 16085498).

Subunits (5):
- BAZ2A (bromodomain adjacent to zinc finger domain 2A): Bromodomain adjacent to zinc finger domain protein 2A
- DNMT1 (DNA methyltransferase 1): DNA (cytosine-5)-methyltransferase 1
- DNMT3B (DNA methyltransferase 3 beta): DNA (cytosine-5)-methyltransferase 3B
- HDAC1 (histone deacetylase 1): Histone deacetylase 1
- SMARCA5 (SNF2 related chromatin remodeling ATPase 5): SWI/SNF-related matrix-associated actin-dependent regulator of chromatin subfamily A member 5

Synonyms: TIP5-DNMT-HDAC1 complex
Functions: DNA binding; DNA (cytosine-5-)-methyltransferase activity; protein deacetylation; methylation; histone deacetylase binding
Drugs: The two DNMT inhibitors azacitidine (5-Aza) and decitabine are hypomethylating agents (HMAs) currently approved for clinical use (PMID: 29301553). They are the most commonly used nucleoside agents in cancer. After cellular uptake, the first limiting step is the ATP-dependent phosphorylation of nucleosides to form monophosphorylated nucleotides. These monophosphorylated nucleotides are incorporated into DNA in the place of cytosine. Then, DNMTs recognize the azacytosine-guanine dinucleotide and catalyze the methylation reaction by forming a covalent bond with the cytosine ring. The covalent complex at C6 cannot be resolved through b-elimination, because of the presence of a nitrogen atom at position 5. Covalently trapped DNMTs are degraded, resulting in the depletion of cellular DNMTs (PMID: 34452630). Trichostatin A (TSA) or aza-deoxycytidine (aza-dC) are inhibitors of histone deacetylases and DNA methyltransferases (PMID: 16085498). Zebularine is a DNMT1-specific mechanistic inhibitor (PMID: 17085482).
